MNXR201732: reaction in the MetaNetX namespace

Reaction: (E)-feruloyl-CoA + H(+) + AMP = (E)-feruloyl-AMP + CoA
Mass and charge balanced.
Compounds:
- (E)-feruloyl-CoA (MNXM1369395; chebi:87305), C31H40N7O19P3S, charge -4, SMILES COC1=CC(/C=C/C(=O)SCCNC(=O)CCNC(=O)[C@H](O)C(C)(C)COP(=O)([O-])OP(=O)([O-])OC[C@H]2O[C@@H](N3C=NC4=C3N=CN=C4N)[C@H](O)[C@@H]2OP(=O)([O-])[O-])=CC=C1O
- H(+) (MNXM1; mnx:PROTON), H, charge 1, SMILES [H+]
- AMP (MNXM728294; chebi:456215), C10H12N5O7P, charge -2, SMILES NC1=NC=NC2=C1N=CN2[C@@H]1O[C@H](COP(=O)([O-])[O-])[C@@H](O)[C@H]1O
- (E)-feruloyl-AMP (MNXM1377713; chebi:192350), C20H21N5O10P, charge -1, SMILES COC1=CC(/C=C/C(=O)OP(=O)([O-])OC[C@H]2O[C@@H](N3C=NC4=C3N=CN=C4N)[C@H](O)[C@@H]2O)=CC=C1O
- CoA (MNXM727276; chebi:57287), C21H32N7O16P3S, charge -4, SMILES CC(C)(COP(=O)([O-])OP(=O)([O-])OC[C@H]1O[C@@H](N2C=NC3=C2N=CN=C3N)[C@H](O)[C@@H]1OP(=O)([O-])[O-])[C@@H](O)C(=O)NCCC(=O)NCCS

The same reaction in each source database:
- Rhea 72443: (E)-feruloyl-AMP + CoA = (E)-feruloyl-CoA + AMP + H(+)
